# PDGFRA
Organism: Homo sapiens
Protein name: Platelet-derived growth factor receptor alpha

Ligands in cell-cell communication lists:
PDGFA (Platelet-derived growth factor subunit A): listed by Baccin 2019 (via LIANA), CellCall (via LIANA), CellChatDB (via LIANA), CellChatDB v2, CellPhoneDB (via LIANA), CellPhoneDB v5, CellTalkDB, Cellinker (via LIANA), ConnectomeDB2025, EMBRACE (via LIANA), ICELLNET (via LIANA), ICELLNET v2, LIANA consensus, LRdb, NicheNet v1, NicheNet v2, OmniPath ligrecextra, Pavlicev 2017, Qiao 2014, Ramilowski 2015, connectomeDB2020, iTALK; PDGF signalling; secreted signaling; Signaling by Platelet-derived growth factor; ligand-receptor; Cytokine: RTK; secreted ligand; literature supported; stimulation; growth factor; PMID 15207812, 15207811, 9739761, 2544881, 25241761, 11297552, 28267575, 7679113, 15767546, 21071413, 11803579, 23331499
PDGFB (Platelet-derived growth factor subunit B): listed by Baccin 2019 (via LIANA), CellCall (via LIANA), CellChatDB (via LIANA), CellChatDB v2, CellPhoneDB (via LIANA), CellPhoneDB v5, CellTalkDB, Cellinker (via LIANA), ConnectomeDB2025, EMBRACE (via LIANA), ICELLNET (via LIANA), ICELLNET v2, Kirouac 2010 (via LIANA), LRdb, NicheNet v1, NicheNet v2, OmniPath ligrecextra, Pavlicev 2017, Qiao 2014, Ramilowski 2015, connectomeDB2020, iTALK; PDGF signalling; secreted signaling; Signaling by Platelet-derived growth factor; ligand-receptor; Cytokine: RTK; secreted ligand; literature supported; stimulation; growth factor; PMID 15207812, 15207811, 9739761, 2544881, 11297552, 28267575, 7679113, 15767546, 21071413, 9677323, 10806482, 16189514, 11331882, 18988627, 11803579, 23331499
PDGFC (Platelet-derived growth factor C): listed by Baccin 2019 (via LIANA), CellCall (via LIANA), CellChatDB (via LIANA), CellChatDB v2, CellPhoneDB (via LIANA), CellPhoneDB v5, CellTalkDB, Cellinker (via LIANA), ConnectomeDB2025, EMBRACE (via LIANA), HPMR (via LIANA), ICELLNET (via LIANA), ICELLNET v2, LIANA consensus, LRdb, NicheNet v1, NicheNet v2, OmniPath ligrecextra, Qiao 2014, Ramilowski 2015, connectomeDB2020, iTALK; PDGF signalling; secreted signaling; Signaling by Platelet-derived growth factor; ligand-receptor; Cytokine: RTK; secreted ligand; literature supported; stimulation; growth factor; PMID 15207812, 15207811, 9739761, 10806482, 11297552, 11342471, 28267575, 21071413, 20534510, 18988627, 23331499
PDGFD (Platelet-derived growth factor D): listed by Baccin 2019 (via LIANA), CellCall (via LIANA), CellTalkDB, EMBRACE (via LIANA), LRdb, NicheNet v2, OmniPath ligrecextra, Ramilowski 2015, iTALK; putative; stimulation; growth factor; PMID 32196115
PSG5 (Pregnancy-specific beta-1-glycoprotein 5): listed by Cellinker (via LIANA), LIANA consensus, NicheNet v2
SI (Sucrase-isomaltase, intestinal): listed by Baccin 2019 (via LIANA), EMBRACE (via LIANA), NicheNet v2
NRP1 (Neuropilin-1): listed by Cellinker (via LIANA), NicheNet v2
VEGFA (Vascular endothelial growth factor A, long form): listed by CellCall (via LIANA), NicheNet v1; predicted
24-Epibrassinolide: listed by MetaLinksDB; metabolite binding; score 339
D-Mannose: listed by MetaLinksDB; metabolite binding; score 439
DSG2 (Desmoglein-2): listed by NicheNet v1; predicted
Fumaric acid: listed by MetaLinksDB; metabolite binding; score 508
HGF (Hepatocyte growth factor): listed by CellCall (via LIANA)
L-2,4-diaminobutyric acid: listed by MetaLinksDB; metabolite binding; score 428
PIK3CB (Phosphatidylinositol 4,5-bisphosphate 3-kinase catalytic subunit beta isoform): listed by NicheNet v1; predicted
Platelet-derived growth factor alpha polypeptide (PDGFB): listed by Kirouac 2010
Sunitinib: listed by MetaLinksDB; metabolite binding; score 994; metabolite inhibition
TGFB1 (Transforming growth factor beta-1 proprotein): listed by NicheNet v2
beta-Sitostenone: listed by MetaLinksDB; metabolite binding; score 471